Pathway figure: Schematic representation of glutamine and arginine biosynthetic pathway and the corresponding target enzymes inhibited by antimetabolite toxins produced by different Pseudomonas syringae pathovars
Paper: Genes Involved in the Production of Antimetabolite Toxins by Pseudomonas syringae Pathovars. Eva Arrebola, et al. Genes (Basel). 2011 Sep;2(3):640-660. PMC3927611, F1
Possible Homo sapiens genes, matched automatically to the figure's text: GNAS, OAT, GNAL

Caption: Schematic representation of glutamine and arginine biosynthetic pathway and the corresponding target enzymes inhibited by antimetabolite toxins produced by different Pseudomonas syringae pathovars. Unknown refers to the uncharacterized toxic activity from some strains of P. syringae pv. tomato. GS: Glutamine synthetase; OCT: Ornithine carbamoyltransferase; OAT: Ornithine acetyl transferase. Figure partially adapted from Arrebola et al. [].
